Organism: Escherichia coli K-12 MG1655
EC: 1.15.1.1
General function: Involved in superoxide dismutase activity
Specific function: Destroys radicals which are normally produced within the cells and which are toxic to biological systems

Metabolites
Hydrogen ion; Hydrogen peroxide; Oxygen; superoxide; Superoxide anion

Gene Ontology
Function: antioxidant activity; binding; cation binding; ion binding; metal ion binding; superoxide dismutase activity
Process: cellular metabolic process; metabolic process; oxidation reduction; oxygen and reactive oxygen species metabolic process; superoxide metabolic process

References
PMID 9097039, PMID 9278503, PMID 2447093, PMID 16738553, PMID 9298646, PMID 3305077, PMID 9125513, PMID 6346322, PMID 4590170, PMID 9600841, PMID 18723842

Protein: Superoxide dismutase [Fe] (sodB, b1656, UniProt P0AGD3)